A biosynthetic gene cluster
Organism: Acremonium egyptiacum (NCBI taxon 749675)
Biosynthetic class: terpene; PKS
Locus: LC406756.1
Annotation: completeness unknown, quality questionable.

Genes, in cluster order
- ascR (BBF25312.1; 512 aa, + strand): GAL4-like DNA-binding protein
- ascA (BBF25313.1; 336 aa, - strand): prenyltransferase, UbiA family. predicted role: biosynthetic, additional; domains ubiA
- ascB (BBF25314.1; 1093 aa, + strand): NRPS-like oxidoreductase. predicted role: biosynthetic; domain order AMP-binding - TD
- ascC (BBF25315.1; 2115 aa, + strand): polyketide synthase. predicted role: biosynthetic; domain order SAT - PKS_KS(Iterative-KS) - PKS_AT - PKS_DH2 - PP-binding
- ascD (BBF25316.1; 554 aa, - strand): non-heme halogenase. predicted role: biosynthetic, additional; domains Trp_halogenase
- ascE (BBF25317.1; 1064 aa, + strand): bifunctional P-450:NADPH-P450 reductase. predicted role: biosynthetic, additional; domains p450
- ascF (BBF25318.1; 273 aa, - strand): Pyr4-like terpene cyclase
- ascG (BBF25319.1; 534 aa, + strand): cytochrome P450. predicted role: biosynthetic, additional; domains p450

References: PMID 30952781, doi:10.1002/ijc.24259

This cluster makes ascochlorin (MIBiG BGC0001923).

Compounds
- ascochlorin: also called Antibiotics LL-Z 1272g, LL-Z 1272 gamma, Asochlorin, Ilicicolin D; C23H29ClO4, 404.1754 Da; SMILES C[C@@H]1CCC(=O)[C@@H]([C@@]1(C)/C=C/C(=C/CC2=C(C(=C(C(=C2O)Cl)C)C=O)O)/C)C; bioactivity: cytotoxic, inhibitor at 0.1 micromolar; database ids pubchem:11258227